MNXR106010: Major Facilitator(MFS)

Reaction: (R)-3-hydroxybutanoate (MNXM1104965) [side 1] + 2-oxoglutarate (MNXM1368744) [side 2] = (R)-3-hydroxybutanoate (MNXM1104965) [side 2] + 2-oxoglutarate (MNXM1368744) [side 1]
Mass and charge balanced. Transport between compartments.
Compounds:
- (R)-3-hydroxybutanoate (MNXM1104965; chebi:10983), C4H7O3, charge -1, SMILES C[C@@H](O)CC(=O)[O-]
- 2-oxoglutarate (MNXM1368744; chebi:16810), C5H4O5, charge -2, SMILES O=C([O-])CCC(=O)C(=O)[O-]
EC numbers: 2.A.1.13.1

The same reaction in each source database:
- BiGG r2108 (Major Facilitator(MFS)): 2-Oxoglutarate [cytosol] + (R)-3-Hydroxybutanoate [extracellular] = 2-Oxoglutarate [extracellular] + (R)-3-Hydroxybutanoate [cytosol]
- VMH r2108: 2-Oxoglutarate [extracellular] + (R)-3-hydroxybutyrate [cytosol] => 2-Oxoglutarate [cytosol] + (R)-3-hydroxybutyrate [extracellular]
